Possible Homo sapiens genes, matched automatically to the figure's text: MAPK14, MAPK13, MAPK12, MAPK11, DROSHA, LRRK2

Caption: Mode pattern illustrating the possible mechanisms underlying LRRK2-mediated neurotoxicity after TBI. Briefly, TBI induces a rapid increase in the expression of endogenous LRRK2, which can activate the p38 pathway. Phosphorylated p38 then translocates from the cytoplasm to the nucleus and disrupts the stability of Drosha, promoting its nuclear export and degradation. As a nuclear RNase III enzyme, Drosha deficiency in the nucleus can hinder miRNA maturation, which eventually sensitizes cells to stress and results in neurological injury after TBI.
Paper: LRRK2 Contributes to Secondary Brain Injury Through a p38/Drosha Signaling Pathway After Traumatic Brain Injury in Rats. Qin Rui, et al. Front Cell Neurosci. 2018;12:51. PMC5837969, FIGURE 9
Pathway figure: Mode pattern illustrating the possible mechanisms underlying LRRK2-mediated neurotoxicity after TBI
